Target: SALL3
Organism: Homo sapiens
Identifier: Q9BXA9
Protein name: Sal-like protein 3

Regulation collected from pathway and interaction resources:
1. FOXP3 (Forkhead box protein P3) regulates transcription of SALL3 [HTRIdb; PMID 20554955]

Intercellular roles and location: intracellular